Possible Homo sapiens genes, matched automatically to the figure's text: VEGFC, VEGFB, VEGFA, VEGFD, SHB, GAB1, BAD, FYN, SRC, MTOR

Caption: The promotion, composition and intracellular activation of the VEGF‐VEGFR signalling pathway. A, Hypoxia promotes VEGF production. B, Different mammalian VEGFs bind to the three VEGFRs fixedly. C, Binding of VEGFA stimulates VEGFR2 dimerization, resulting in endothelial cellular survival, proliferation, permeability and migration mainly through phosphorylation sites Y1175, Y951 and Y1214. (see the manuscript for more details) (Created with BioRender.com)
Paper: Inhibition of FGF‐FGFR and VEGF‐VEGFR signalling in cancer treatment. Guihong Liu, et al. Cell Prolif. 2021 Apr;54(4):e13009. PMC8016646, F2
Pathway figure: Promotion, composition and intracellular activation of the VEGF‐VEGFR signalling pathway
